# ACOT9, acyl-CoA thioesterase 9 (Macaca mulatta)

Lipid-related gene in the LIPID MAPS Proteome Database (LMP013710). Gene ID 697759.

Alternate names: acyl-CoA thioesterase 9;
Map Location: chromosome:X